A KEGG ortholog group

The ortholog described above: 3-oxo-Delta1-steroid hydratase/dehydrogenase large subunit
KEGG ortholog K24716
Symbol: atcA
EC: 1.17.99.11
